Reaction: 1,2-Diacyl-sn-glycerol(18:1(9Z)/20:5(5Z,8Z,11Z,14Z,17Z)) + Phosphatidylcholine(18:1(9Z)/20:5(5Z,8Z,11Z,14Z,17Z)) = 1-18:1(9Z)-2-lysophosphatidylcholine + Triacylglycerol (18:1(9Z)/20:5(5Z,8Z,11Z,14Z,17Z)/20:5(5Z,8Z,11Z,14Z,17Z))
Not balanced or not checked.
Compounds:
- 1,2-Diacyl-sn-glycerol(18:1(9Z)/20:5(5Z,8Z,11Z,14Z,17Z)) (MNXM1091549; biggM:12dgr1819Z205n3)
- Phosphatidylcholine(18:1(9Z)/20:5(5Z,8Z,11Z,14Z,17Z)) (MNXM1093773; biggM:pc1819Z205n3)
- 1-18:1(9Z)-2-lysophosphatidylcholine (MNXM1091652; biggM:1agpc181)
- Triacylglycerol (18:1(9Z)/20:5(5Z,8Z,11Z,14Z,17Z)/20:5(5Z,8Z,11Z,14Z,17Z)) (MNXM1094218; biggM:tag1819Z205n3205n3)

The same reaction in each source database:
- BiGG: 1-18:1(9Z)-2-lysophosphatidylcholine + Triacylglycerol (18:1(9Z)/20:5(5Z,8Z,11Z,14Z,17Z)/20:5(5Z,8Z,11Z,14Z,17Z)) = 1,2-Diacyl-sn-glycerol(18:1(9Z)/20:5(5Z,8Z,11Z,14Z,17Z)) + Phosphatidylcholine(18:1(9Z)/20:5(5Z,8Z,11Z,14Z,17Z))

Names: Phospholipid: diacylglycerol acyltransferase (18:1(9Z)/20:5(5Z,8Z,11Z,14Z,17Z)/20:5(5Z,8Z,11Z,14Z,17Z))

Source identifiers: BiGG PLDAGAT_OLE_EPA_EPA_PC_5_c
MetaNetX MNXR161792
